The 10 TMS Putative Permease (10PP) Family (TC 9.B.211)
=======================================================

Transporter Classification Database family. Class 9: Incompletely Characterized Transport Systems; subclass 9.B: Putative transport proteins.

The proteins in the 10PP family have 10 TMSs in an apparent 5 + 5 arrangement. They are annotated as permeases, but there seems to be no functional information about them.